Lysine Degradation
Source: PathBank, through Pathway Commons. Organism: Homo sapiens.
Genes (15): AADAT, AASS, ACAT1, ACAT2, ALDH7A1, DHTKD1, DLD, DLST, ECHS1, GCDH, HADH, HSD17B10, PIPOX, SLC25A2, SLC7A2
Small molecules (20): (R)-3-hydroxybutanoyl-CoA; 1-piperideine-6-carboxylic acid; 2-aminoadipic acid; 2-oxoadipic acid; 2-oxoglutaric acid; Coenzyme A; L-glutamic acid; L-lysine; L-pipecolic acid; L-saccharopine; NAD(+); NADH; acetoacetyl-CoA; acetyl-CoA; allysine; crotonoyl-CoA; glutaryl-CoA; hydrogen peroxide; hydron; water
Pathway Commons derived these pairs by rule from the database's reactions. Any PMIDs belong to those reactions, and may not test the pair.

Network:
AADAT catalyses a step that precedes the step catalysed by AASS; DHTKD1 [PMID 2188967, 9727038, 11752427, 12126930, 15946682, 18056995 and 2 more]; DLD, DLST [PMID 2188967, 9727038, 11752427, 12126930, 15946682, 18056995 and 1 more].
AASS catalyses a step that precedes the step catalysed by AADAT; ALDH7A1 [PMID 235294, 1169916, 6434529, 10775527, 16491085, 19885858].
ACAT1 catalyses a step that precedes the step catalysed by ACAT2 [PMID 5725512, 15733928, 17371050]; DHTKD1 [PMID 2188967, 9727038, 11752427, 15946682, 17371050, 20167786 and 2 more]; DLD [PMID 676035, 1429740, 1542694, 2188967, 2365818, 2914958 and 19 more]; DLST [PMID 676035, 1542694, 2188967, 8076640, 9727038, 11752427 and 5 more].
ACAT2 catalyses a step that precedes the step catalysed by ACAT1 [PMID 5725512, 15733928, 17371050]; DHTKD1 [PMID 15733928, 23141293]; DLD [PMID 2365818, 3718468, 9621512, 15733928]; DLST.
ALDH7A1 catalyses a step that precedes the step catalysed by AADAT [PMID 12126930, 16491085, 18056995, 18056996, 19885858].
DHTKD1 catalyses a step that precedes the step catalysed by GCDH [PMID 2188967, 9727038, 11705404, 11752427, 15274622, 15946682 and 2 more].
DLD catalyses a step that precedes the step catalysed by ACAT1 [PMID 676035, 3174635, 9045657, 12372595, 16049940, 16436377 and 2 more]; ACAT2; GCDH [PMID 2188967, 9727038, 11752427, 15274622, 15946682, 18775954].
DLST catalyses a step that precedes the step catalysed by GCDH [PMID 2188967, 9727038, 11752427, 15274622, 15946682, 18775954].
ECHS1 catalyses a step that precedes the step catalysed by HADH [PMID 1121275, 2817332, 4452359, 6137188, 7558027, 7567999 and 27 more]; HSD17B10 [PMID 1121275, 4452359, 6137188, 7558027, 7567999, 7649996 and 26 more].
GCDH catalyses a step that precedes the step catalysed by ECHS1 [PMID 7558027, 9073515, 11705404].
HADH catalyses a step that precedes the step catalysed by ACAT1 [PMID 676035, 3709573, 8687463, 10231530, 17143551, 17143552 and 2 more]; ACAT2; HSD17B10 [PMID 4452359, 6137188, 7567999, 7834997, 8962082, 11750882].
HSD17B10 catalyses a step that precedes the step catalysed by ACAT1 [PMID 676035, 5725512, 12696021, 12872843, 15342248, 17143551 and 2 more]; ACAT2 [PMID 12696021]; HADH [PMID 4452359, 6137188, 7567999, 7834997, 8962082, 11750882].
SLC25A2 catalyses a step that precedes the step catalysed by AASS.
SLC7A2 catalyses a step that precedes the step catalysed by SLC25A2 [PMID 1348489, 7534987, 8954799, 11342143, 11414754, 11591158 and 4 more].
Coenzyme A is consumed under control of ACAT1, ACAT2, DHTKD1, DLD, DLST.
Each of acetoacetyl-CoA, acetyl-CoA is consumed under control of ACAT1, ACAT2.
Each of water, crotonoyl-CoA is consumed under control of ECHS1.
(R)-3-hydroxybutanoyl-CoA is consumed under control of ECHS1, HADH, HSD17B10.
glutaryl-CoA is consumed under control of GCDH.
2-oxoadipic acid is consumed under control of AADAT, DHTKD1, DLD, DLST.
NAD(+) is consumed under control of HADH, HSD17B10.
Each of L-glutamic acid, 2-aminoadipic acid is consumed under control of AADAT.
L-saccharopine is consumed under control of AASS [PMID 6434529, 10775527].
allysine is consumed under control of ALDH7A1 [PMID 21185811].
L-lysine is consumed under control of AASS.
L-pipecolic acid is consumed under control of PIPOX [PMID 10772957].
2-oxoglutaric acid is consumed under control of AADAT, AASS.
Coenzyme A is used to produce acetyl-CoA, glutaryl-CoA.
acetoacetyl-CoA is used to produce acetyl-CoA.
acetyl-CoA is used to produce Coenzyme A, acetoacetyl-CoA.
Each of water, crotonoyl-CoA is used to produce (R)-3-hydroxybutanoyl-CoA.
(R)-3-hydroxybutanoyl-CoA is used to produce NADH, acetoacetyl-CoA, crotonoyl-CoA, hydron, water.
glutaryl-CoA is used to produce crotonoyl-CoA.
2-oxoadipic acid is used to produce 2-aminoadipic acid, 2-oxoglutaric acid, glutaryl-CoA.
NAD(+) is used to produce NADH, acetoacetyl-CoA, hydron.
L-glutamic acid is used to produce 2-aminoadipic acid, 2-oxoglutaric acid.
L-saccharopine is used to produce L-glutamic acid, allysine.
allysine is used to produce 1-piperideine-6-carboxylic acid, 2-aminoadipic acid.
L-lysine is used to produce L-saccharopine.
L-pipecolic acid is used to produce hydrogen peroxide [PMID 10772957]; 1-piperideine-6-carboxylic acid.
2-oxoglutaric acid is used to produce 2-oxoadipic acid, L-glutamic acid, L-saccharopine.
2-aminoadipic acid is used to produce 2-oxoadipic acid, L-glutamic acid.
1-piperideine-6-carboxylic acid is used to produce allysine.
AADAT controls production of 2-aminoadipic acid, 2-oxoadipic acid, 2-oxoglutaric acid, L-glutamic acid.
AASS controls production of L-glutamic acid, allysine; L-saccharopine [PMID 6434529, 10775527].
Each of ACAT1, ACAT2 controls production of Coenzyme A, acetoacetyl-CoA, acetyl-CoA.
ALDH7A1 controls production of 2-aminoadipic acid.
Each of DHTKD1, DLD, DLST controls production of glutaryl-CoA.
ECHS1 controls production of (R)-3-hydroxybutanoyl-CoA, crotonoyl-CoA, water.
GCDH controls production of crotonoyl-CoA.
Each of HADH, HSD17B10 controls production of NADH, acetoacetyl-CoA, hydron.
PIPOX controls production of hydrogen peroxide [PMID 10642506, 10772957, 24043460]; 1-piperideine-6-carboxylic acid [PMID 10772957].
Coenzyme A reacts with 2-oxoadipic acid, acetoacetyl-CoA.
water reacts with crotonoyl-CoA.
(R)-3-hydroxybutanoyl-CoA reacts with NAD(+).
2-oxoadipic acid reacts with L-glutamic acid.
L-lysine reacts with 2-oxoglutaric acid.
2-oxoglutaric acid reacts with 2-aminoadipic acid.
Each of SLC25A2, SLC7A2 controls transport of the chemical L-lysine.
Found in complexes with one another: DHTKD1, DLD, DLST [PMID 29211711].